MNXR202261: reaction in the MetaNetX namespace

Reaction: 2 Na(+) [side 1] + D-serine [side 1] + chloride [side 1] = 2 Na(+) [side 2] + D-serine [side 2] + chloride [side 2]
Mass and charge balanced. Transport between compartments.
Compounds:
- Na(+) (MNXM27; chebi:29101), Na, charge 1, SMILES [Na+]
- D-serine (MNXM694; chebi:35247), C3H7NO3, charge 0, SMILES [NH3+][C@H](CO)C(=O)[O-]
- chloride (MNXM735978; chebi:17996), Cl, charge -1, SMILES [Cl-]

The same reaction in each source database:
- Rhea 75315: D-serine(out) + chloride(out) + 2 Na(+)(out) = D-serine(in) + chloride(in) + 2 Na(+)(in)
